Organism: Homo sapiens

Regulation collected from pathway and interaction resources:
- SPP1 (Osteopontin) acts on [this complex] [CellChatDB, Cellinker, ICELLNET; PMID 21907263, 10673366]
- ADAM9 (Disintegrin and metalloproteinase domain-containing protein 9) acts on [this complex] [ICELLNET; PMID 11162558]
- DOK1 (Docking protein 1) inhibits [this complex] [SIGNOR; PMID 19118207]
- FCER2 (Low affinity immunoglobulin epsilon Fc receptor) acts on [this complex] [ICELLNET; PMID 22560905]
- ITGB1BP1 (Integrin beta-1-binding protein 1) inhibits [this complex] [SIGNOR; PMID 19118207]
- MFGE8 (Lactadherin) activates [this complex] [SIGNOR; PMID 31958465]
- PLAUR (Urokinase plasminogen activator surface receptor) acts on [this complex] [ICELLNET; PMID 12615913]
- POSTN (Periostin) acts on [this complex] [CellChatDB, Cellinker; PMID 26721738]
- TGFBI (Transforming growth factor-beta-induced protein ig-h3) activates [this complex] [SIGNOR; PMID 26387839]
- TLN1 (Talin-1) activates [this complex] [SIGNOR; PMID 19118207]
- VTN (Vitronectin) acts on [this complex] [CellChatDB, ICELLNET; PMID 7685013]
- Signalling regulators without a cited paper, each acts on [this complex]: IBSP [CellChatDB]

Intercellular roles and location: adhesion, cell adhesion, cell surface, cell surface ligand, extracellular, ligand, matrix adhesion, plasma membrane, plasma membrane transmembrane, receptor, transmembrane

Target: ITGAV+ITGB5
Identifier: complex of P06756_P18084